# RBPJ
Type: protein
Organism: Homo sapiens
Identifier: Q06330
Protein name: Recombining binding protein suppressor of hairless

Curated causal relations that act on it:
- FOXC1 (Forkhead box protein C1) up-regulates RBPJ by binding.
  Evidence (PMID 21871448; Homo sapiens): We demonstrate that physical interactions occur between wt1, foxc1/2 and rbpj, suggestive of the formation of multimeric transcriptional complexes.
- MAML1 (Mastermind-like protein 1) up-regulates RBPJ by binding.
  Evidence (PMID 11101851; Homo sapiens): Maml1 binds to the ankyrin repeat domain of all four mammalian notch receptors, forms a dna-binding complex with icn and rbp-jkappa, and amplifies notch-induced transcription of hes0
- NOTCH1 (Neurogenic locus notch homolog protein 1) up-regulates RBPJ by binding.
  Evidence (PMID 19165418; Homo sapiens): The intracellular part of the notch receptor is cleaved off and translocates to the nucleus, where it binds to the transcription factor rbp-j.
- NOTCH3 (Neurogenic locus notch homolog protein 3) up-regulates RBPJ by binding.
  Evidence (PMID 11404076; Homo sapiens): Both notch 1 and notch 3 ics displace the co-repressor smrt from the dna-binding protein rbp-j kappa on the hes promoter. The latter observation suggests that both notch 3 ic and notch 1 ic can access rbp-j kappa in vivo, and that the difference in activation capacity instead stems from structural differences in the two ics when positioned on rbp-j kappa.
- DVL2 (Segment polarity protein dishevelled homolog DVL-2) down-regulates the activity of RBPJ by binding.
  Evidence (PMID 23132247; Cricetulus griseus, CHO-K1 cell): Mechanistically, Dishevelled binds and directly inhibits CSL transcription factors downstream of Notch receptors, reducing their activity. Furthermore, our data suggest that this crosstalk mechanism is conserved between vertebrate and invertebrate homologues. Thus, we identify a dual function for Dishevelled as an inhibitor of Notch signalling and an activator of the Wnt pathway that sharpens the distinction between opposing Wnt and Notch responses, allowing for robust cell-fate decisions.
- FHL1 (Four and a half LIM domains protein 1) down-regulates RBPJ by binding.
  Evidence (PMID 9418910; Homo sapiens; With differential splicing resulting in deletion of an exon, KyoT2 lacked two LIM domains from the C terminus and had a frameshift in the last exon, creating the RBP-J-binding region in the C terminus): It was demonstrated by emsa that kyot2 can form a complex with dna-bound rbp-j, but the dna-binding affinity of the kyot2rbp-j complex is greatly weakened and it exists mostly dissociated from dna
- HES1 (Transcription factor HES-1) down-regulates RBPJ by binding.
  Evidence (PMID 16682003; Homo sapiens): Here we show that hrt2 and hes1 interact with rbp-jkappa to negatively regulate notch-dependent activation of hrt and hes expression.
- HEY1 (Hairy/enhancer-of-split related with YRPW motif protein 1) down-regulates RBPJ by binding.
  Evidence (PMID 16682003; Homo sapiens): These findings suggest a novel mechanism for negative feedback on notch signaling that requires rbp-jkappa to interact physically with hrt and hes.
- MAPK8IP1 (C-Jun-amino-terminal kinase-interacting protein 1) down-regulates RBPJ by binding.
  Evidence (PMID 20508646; Homo sapiens; Interferes with binding to Noth1-ICD.): Here, we show that jip1 suppresses notch1 activity. Jip1 was found to physically associate with either intracellular domain of notch1 or rbp-jk and interfere with the interaction between them.
- RITA1 (RBPJ-interacting and tubulin-associated protein 1) down-regulates RBPJ by binding.
  Evidence (PMID 21102556; Homo sapiens): Thus, we propose that rita acts as a negative modulator of the notch signalling pathway, controlling the level of nuclear rbp-j/cbf-1, where its amounts are limiting.
- SPEN (Msx2-interacting protein) down-regulates RBPJ by binding.
  Evidence (PMID 12374742; Homo sapiens): We identified sharp as an rbp-jkappa/cbf-1-interacting corepressor in a yeast two-hybrid screen.
- MAPK14 (Mitogen-activated protein kinase 14) destabilizes RBPJ by phosphorylation at Thr339 (STDKAEYtFYEGMGP).
  Evidence (PMID 22302987; Homo sapiens, HEK-293 cell): P38 MAPK phosphorylates RBP-Jk at Thr339 by physical binding, which subsequently induces the degradation and ubiquitylation of the RBP-Jk protein.